CLN6 (ceroid-lipofuscinosis, neuronal 6, late infantile, variant)
Signalling relations curated in SPIKE. Organism: Homo sapiens.

- Upstream: MYC activates (+) CLN6 by transcription regulation. MYC putative target genes [Zeller 2006, PMID 17093053]